enabled by STE11 Scer
GO-CAM causal activity model. Organism: Saccharomyces cerevisiae S288C.
Gene products: PBS2, STE11

Activities:
1. MAP kinase kinase kinase activity, enabled by STE11 [direct assay: PMID 8159759]
   part of: p38MAPK cascade (part of cellular hyperosmotic response; input PBS2) [PMID 9180081]